MNXR157537: GcvH-L complex reverse ADP ribosylation

Reaction: N-Lipoyl ADP-ribose gcvh-L protein + H2O = N-Lipoyl gcvh-L protein + ADP-beta-D-ribose
Not balanced or not checked.
Compounds:
- N-Lipoyl ADP-ribose gcvh-L protein (MNXM1093002; biggM:gcvHL_ADPr)
- H2O (WATER; mnx:WATER), H2O, charge 0, SMILES [H]O[H]
- N-Lipoyl gcvh-L protein (MNXM1093004; biggM:gcvHL_nhLA)
- ADP-beta-D-ribose (MNXM1104545; chebi:191409), C15H23N5O14P2, charge 0, SMILES NC1=C2N=CN([C@@H]3O[C@H](COP(=O)(O)OP(=O)(O)OC[C@H]4O[C@@H](O)[C@H](O)[C@@H]4O)[C@@H](O)[C@H]3O)C2=NC=N1

The same reaction in each source database:
- BiGG GCVHRADPr (GcvH-L complex reverse ADP ribosylation): ADPribose C15H21N5O14P2 + H+ + N-Lipoyl gcvh-L protein = H2O H2O + N-Lipoyl ADP-ribose gcvh-L protein
